Brimonidine
KEGG drug group DG00442

Class:
Cardiovascular agent
DG01456  Adrenergic receptor agonist
DG01450  alpha-Adrenergic receptor agonist
DG01449  alpha2-Adrenergic receptor agonist
Ophthalmic agent
DG03201  Intraocular pressure lowering agent

Members:
D07540  Brimonidine (INN)
D02076  Brimonidine tartrate (JAN/USAN)  <JP/US>

Comment:
ATC code: D11AX21 S01EA05 S01GA07
